Protein: Slc2a2 (solute carrier family 2 member 2)
Species: Rattus norvegicus
Database: PhosphoSitePlus regulatory sites
Protein type: Membrane protein, integral; Membrane protein, multi-pass; Transporter; Transporter, SLC family
UniProt: P12336

Modified sites with a known effect (4):
- S489 phosphorylation: VPETKGKsFDEIAAE | domain Sugar_tr | function: activity, inhibited | note: Phosphorylation reduces the initial rate of 3-O-methyl glucose uptake. | PMID 8626492
- S501 phosphorylation: AAEFRKKsGSAPPRK | function: activity, inhibited | note: Phosphorylation reduces the initial rate of 3-O-methyl glucose uptake. | PMID 8626492
- S503 phosphorylation: EFRKKSGsAPPRKAT | function: activity, inhibited | note: Phosphorylation reduces the initial rate of 3-O-methyl glucose uptake. | PMID 8626492
- T510 phosphorylation: SAPPRKAtVQMEFLG | function: activity, inhibited | note: Phosphorylation reduces the initial rate of 3-O-methyl glucose uptake. | PMID 8626492
